# probable protease (PA1327)

Organism: Pseudomonas aeruginosa PAO1
Location: Extracellular
General function: proteolysis
Specific function: nucleic acid binding, hydrolase activity, metal ion binding, serine-type peptidase activity, catalytic activity

## Reactions
a protein + H2O => n a peptide
a protein + H2O => a peptide
an oligopeptide + H2O => a peptide

## Gene Ontology
Function: nucleic acid binding; hydrolase activity; metal ion binding; serine-type peptidase activity; catalytic activity
Process: proteolysis